Lignin pathway genes differentially expressed in stem tissues of two alfalfa genotypes
Using RNA-Seq for gene identification, polymorphism detection and transcript profiling in two alfalfa genotypes with divergent cell wall composition in stems. S Samuel Yang, et al. BMC Genomics. 2011;12:199-199. PMC3112146, F6

Lignin pathway genes differentially expressed in stem tissues of two alfalfa genotypes. Pair-wise comparisons were made between stem tissues (ES, PES) of genotypes 708 and 773. Columns in each heatmap from left to right: Log2(708ES/773ES), Log2(708PES/773PES), Log2(708PES/708ES), and Log2(773PES/773ES). The rows in each heatmap represent lignin gene sequences identified in MSGI 1.0. The Log2 expression ratio values were false color-coded using a scale of -3 to 3. The intensity of blue and red indicates the degree of up- and down-regulation of the corresponding lignin gene in the denominator in each column mentioned above. The red and blue color saturates at -3 and 3, respectively. See Methods for details. The heatmaps generated were inserted next to the corresponding lignin gene in the lignin biosynthetic pathway diagram downloaded from the KEGG pathway database http://www.genome.jp/kegg/pathway/map/map00940.html. PAL, phenylalanine ammonia-lyase; C4H, cinnamate-4-hydroxylase; 4CL, 4-coumarate-CoA ligase; HCT, hydroxycinnamoyltransferase; C3H, p-coumarate 3-hydroxylase; CCoAOMT, caffeoyl-CoA 3-O-methyltransferase; CCR1, cinnamoyl-CoA reductase 1; F5H, ferulate 5-hydroxylase; COMT, caffeic acid O-methyltransferase; CAD, cinnamyl-alcohol dehydrogenase.
